A compound

Properties:
Formula: C11H12O3
Exact mass: 192.0786
Mol weight: 192.2112

Name of this compound: Nakitriol
KEGG compound C16896

Cross-references:
PubChem: 96023398
ChEBI: 80786
NIKKAJI: J1.695.905G
